Regulator: FBXO22
Type: protein
Organism: Homo sapiens
Identifier: Q8NEZ5
Protein name: F-box only protein 22

Targets:
- FBXO22 up-regulates Cullin 1-RBX1-Skp1 (complex) by binding. PMID 28117675
- FBXO22 destabilizes BAG3 by binding. PMID 34215846
- FBXO22 destabilizes BSG by binding. PMID 28117675
- FBXO22 down-regulates the quantity of BACH1 by ubiquitination. PMID 31257023
- FBXO22 destabilizes BSG by ubiquitination. PMID 28117675
- FBXO22 destabilizes KDM4A by ubiquitination. PMID 21768309
- FBXO22 destabilizes KLF4 by ubiquitination. PMID 26087183
- FBXO22 destabilizes MDM2 by ubiquitination. PMID 31138683
- FBXO22 destabilizes SNAI1 by ubiquitination. PMID 29945959
- FBXO22 destabilizes TP53 by ubiquitination. PMID 26868148